Target: LEFTY1
Organism: Homo sapiens
Identifier: O75610
Protein name: Left-right determination factor 1

Regulation collected from pathway and interaction resources:
- POU5F1 (POU domain, class 5, transcription factor 1) induces transcription of LEFTY1 [ExTRI, GEREDB, IntAct, NTNU.Curated, Pavlidis2021, SIGNOR, TRRUST, DoRothEA confidence A; PMID 16954384, 17068183]
- FOXP3 (Forkhead box protein P3) regulates transcription of LEFTY1 [HTRIdb; PMID 20554955]
- KLF4 (Krueppel-like factor 4) induces transcription of LEFTY1 [ExTRI, NTNU.Curated, Pavlidis2021; PMID 16954384]
- SOX2 (Transcription factor SOX-2) induces transcription of LEFTY1 [ExTRI, NTNU.Curated, Pavlidis2021; PMID 16954384]
- TCF12 (Transcription factor 12) induces transcription of LEFTY1 [Pavlidis2021; PMID 21828274]
- TCF3 (Transcription factor E2-alpha) induces transcription of LEFTY1 [Pavlidis2021; PMID 21828274]
- hsa-miR-302a-3p targets the mRNA of LEFTY1 [miRTarBase, miRecords; PMID 21266536, 19386261]
- hsa-miR-373-3p targets the mRNA of LEFTY1 [miRTarBase; PMID 22020335, 24709321]
- hsa-miR-302d targets the mRNA of LEFTY1 [miRTarBase; PMID 21266536]
- hsa-miR-372-3p targets the mRNA of LEFTY1 [miRTarBase; PMID 22020335]

Intercellular roles and location: extracellular, ligand, ligand regulator, secreted